Curated chemical-gene interactions, Comparative Toxicogenomics Database
Organism: Mus musculus

Interactions in context:
- the compound binds to and results in decreased activity of AHR protein (PMID 21908763)
- the compound inhibits the reaction [7,8-dihydromethysticin results in increased activity of CYP1A1 protein] (PMID 21908763)
- the compound inhibits the reaction [7,8-dihydromethysticin results in increased expression of CYP1A1 mRNA] (PMID 21908763)
- the compound inhibits the reaction [methysticin results in increased activity of CYP1A1 protein] (PMID 21908763)
- the compound inhibits the reaction [methysticin results in increased expression of CYP1A1 mRNA] (PMID 21908763)
- the compound inhibits the reaction [Plant Extracts results in increased activity of CYP1A1 protein] (PMID 21908763)
- the compound inhibits the reaction [Plant Extracts results in increased expression of CYP1A1 mRNA] (PMID 21908763)
- the compound inhibits the reaction [Cadmium results in increased expression of GALNT3 mRNA] (PMID 24614234)

Compound: 3',4'-dimethoxyflavone (MeSH C509288)
